Drug: Perindopril erbumine (JAN/USP)
KEGG drug D00624
Also called: Aceon (TN)

## Properties
  Formula: C19H32N2O5. C4H11N
  Exact mass: 441.3203
  Mol weight: 441.60

## Efficacy
  Antihypertensive, Angiotensin-converting enzyme inhibitor

## Diseases
  Hypertension
  Coronary artery disease

## Targets
  ACE (CD143)

## Pathways of the targets
  Renin-angiotensin system (hsa04614)
  Renin secretion (hsa04924)

## Class
  Cardiovascular agent
  DG01925  Renin-angiotensin system inhibitor
  DG01501  Angiotensin-converting enzyme inhibitor
  DG03231  Antihypertensive
  DG01501  Angiotensin-converting enzyme inhibitor

## Classification
  Anatomical Therapeutic Chemical (ATC) classification > C CARDIOVASCULAR SYSTEM > C09 AGENTS ACTING ON THE RENIN-ANGIOTENSIN SYSTEM > C09A ACE INHIBITORS, PLAIN > C09AA ACE inhibitors, plain > C09AA04 Perindopril
  USP drug classification > Cardiovascular Agents > Angiotensin-converting Enzyme (ACE) Inhibitors > Perindopril
  Therapeutic category of drugs in Japan > 2  Agents affecting individual organs > 21  Cardiovascular agents > 214  Antihypertensives > 2144  Angiotensin converting enzyme inhibitors
  Drug groups > Cardiovascular agent > DG01925  Renin-angiotensin system inhibitor > DG01501  Angiotensin-converting enzyme inhibitor > DG00337  Perindopril
  Drug groups > Cardiovascular agent > DG03231  Antihypertensive > DG01501  Angiotensin-converting enzyme inhibitor > DG00337  Perindopril
  Drug classes > Cardiovascular agent > DG01501  Angiotensin-converting enzyme inhibitor
  Drug classes > Cardiovascular agent > DG03231  Antihypertensive
  Target-based classification of drugs > Peptidases and inhibitors > Metallo peptidases > Family M2 > ACE (CD143)
  Prodrugs [br08324.html]

## Comment
  Active form of prodrug: Perindoprilat
  Same as: C07707
  Therapeutic category: 2144
  ATC code: C09AA04
  Chemical structure group: DG00337
  Product (DG00337): D00624<JP/US>

## Cross-references
  CAS: 107133-36-8
  PubChem: 7847690
  ChEBI: 8025
  LigandBox: D00624
  NIKKAJI: J575.026A
